ACVR1B: pathway-derived functional interactions
Reactome functional interaction network. Organism: Homo sapiens.

- ACVR1B acts on [catalysis] SMAD2, SMAD3.
- ACVR1B is functionally linked, without direction, to [same complex, shared input] ACVR2B, GDF1, INHBB, NODAL.
- ACVR1B is functionally linked, without direction, to [same complex] CFC1, CRIPTO.
- ACVR1B is inhibited by (-) [inhibition, same complex, shared input] ACVR2A, INHBA, LEFTY1, LEFTY2.
- ACVR1B is inhibited by (-) [inhibition] CER1, INHA, TGFBR3.